Reactions of a pathway with the enzymes measured for them
1. Palmitoyl-CoA + 11-cis-Retinol <-> Coenzyme A + 11-cis-Retinyl palmitate
   retinol O-fatty-acyltransferase (EC 2.3.1.76): Gallus gallus
2. Palmitoyl-CoA + Retinol <-> Coenzyme A + All-trans-Retinyl palmitate
   retinol O-fatty-acyltransferase (EC 2.3.1.76): Gallus gallus; Homo sapiens DGAT1 (O75907)
   inhibitors (-): XP620
3. UDPglucuronate + Retinoate <-> UDP + all-trans-Retinoyl-beta-glucuronide
   glucuronosyltransferase (EC 2.4.1.17): Homo sapiens UGT2B7 (P16662)
4. Rhodopsin <-> 11-cis-Retinal
5. Rhodopsin <-> Bathorhodopsin
6. Ethanol + NADP+ <-> H+ + NADPH + Acetaldehyde
   alcohol dehydrogenase (NADP+) (EC 1.1.1.2): Rana perezi ADH8 (O57380); Saccharomyces cerevisiae; Sus scrofa AKR1A1 (P50578)
   carbonyl reductase (NADPH) (EC 1.1.1.184): Cavia porcellus
   alcohol dehydrogenase (EC 1.1.1.1): Cupriavidus necator; Kluyveromyces lactis ADH3 (P49384); Pyrococcus furiosus adhA (O73949)
7. O2 + beta-Carotene <-> 2 all-trans-Retinal
   beta-carotene 15,15'-monooxygenase (EC 1.13.11.63): Homo sapiens BCO1 (Q9HAY6); Mus musculus Bco1 (Q9JJS6)
8. Acyl-CoA + Retinol <-> Coenzyme A + Retinyl ester
9. NAD+ + H2O + 9-cis-Retinal <-> NADH + H+ + Retinoate
   retinal dehydrogenase (EC 1.2.1.36): Mus musculus Aldh1a1 (P24549)
   aldehyde dehydrogenase (NAD+) (EC 1.2.1.3): Homo sapiens
10. NADH + H+ + 9-cis-Retinal <-> NAD+ + 9-cis-Retinol
   alcohol dehydrogenase (EC 1.1.1.1): Homo sapiens ADH1B (P00325), ADH4 (P08319); Mus musculus Adh1 (P00329), Adh4 (Q9QYY9)
11. H+ + NADPH + 9-cis-Retinal <-> NADP+ + 9-cis-Retinol
   aldehyde reductase (EC 1.1.1.21): Homo sapiens AKR1B10 (O60218), AKR1B1 (P15121)
   retinol dehydrogenase (EC 1.1.1.105): Homo sapiens
12. Acceptor + all-trans-13,14-Dihydroretinol <-> Reduced acceptor + Retinol
13. H+ + NADPH + 13-cis-Retinal <-> NADP+ + 13-cis-Retinol
   alcohol dehydrogenase (NADP+) (EC 1.1.1.2): Rana perezi ADH8 (O57380)
   retinol dehydrogenase (EC 1.1.1.105): Homo sapiens
14. NADPH + O2 + 9-cis-Retinoic acid <-> H+ + H2O + NADP+ + 9-cis-4-Hydroxyretinoic acid
   With NADH or NADPH as one donor, and incorporation of one atom of oxygen (EC 1.14.13): Homo sapiens CYP26A1 (O43174), CYP26B1 (Q9NR63)
   inhibitors (-): Am 580; Arotinoid acid; BMS753; BMS961; Tamibarotene; Tazarotenic acid
15. H2O + 11-cis-Retinyl palmitate <-> Palmitate + 11-cis-Retinol
16. H2O + All-trans-Retinyl palmitate <-> Palmitate + Retinol
   carboxylesterase (EC 3.1.1.1): Rattus norvegicus Ces1d (P16303)
17. 11-cis-Retinal <-> Iodopsin
18. Bathorhodopsin <-> Lumirhodopsin
19. H2O + O2 + all-trans-Retinal <-> H2O2 + Retinoate
20. all-trans-Retinal <-> all-trans-Dehydroretinal
21. NAD+ + H2O + all-trans-Retinal <-> NADH + H+ + Retinoate
   retinal dehydrogenase (EC 1.2.1.36): Mus musculus Aldh1a1 (P24549)
   aldehyde dehydrogenase [NAD(P)+] (EC 1.2.1.5): Mus musculus Aldh1a3 (Q9JHW9)
   aldehyde dehydrogenase (NAD+) (EC 1.2.1.3): Mus musculus; Rattus norvegicus Aldh1a1 (P51647)
   xanthine oxidase (EC 1.17.3.2): Mus musculus Xdh (Q00519)
   inhibitors (-): Acetaldehyde; Chloral hydrate
22. all-trans-Retinal <-> 11-cis-Retinal
23. all-trans-Retinal <-> Metarhodopsin
24. all-trans-Retinal <-> Iodopsin
25. H+ + NADPH + all-trans-Retinal <-> NADP+ + Retinol
   alcohol dehydrogenase (NADP+) (EC 1.1.1.2): Rana perezi ADH8 (O57380)
   retinol dehydrogenase (EC 1.1.1.105): Homo sapiens RDH11 (Q8TC12)
   aldehyde reductase (EC 1.1.1.21): Homo sapiens AKR1B10 (O60218), AKR1B1 (P15121)
   inhibitors (-): Tolrestat
26. H+ + NADPH + O2 + Retinoate <-> H2O + NADP+ + 4-Hydroxyretinoic acid
   unspecific monooxygenase (EC 1.14.14.1): Homo sapiens CYP1A1 (P04798), CYP3A4 (P08684), CYP2C8 (P10632), CYP2C9 (P11712), CYP3A5 (P20815), CYP3A7 (P24462), CYP2C18 (P33260), CYP4A11 (Q02928); Mus musculus Cyp2c39 (P56656)
   With NADH or NADPH as one donor, and incorporation of one atom of oxygen (EC 1.14.13): Homo sapiens CYP26A1 (O43174)
27. Retinol <-> 11-cis-Retinol
   enzyme (EC ): Gallus gallus
   cofactors: Palmitoyl-CoA
28. NAD+ + Retinol <-> NADH + H+ + all-trans-Retinal
   alcohol dehydrogenase (EC 1.1.1.1): Homo sapiens ADH1B (P00325), ADH4 (P08319); Mesocricetus auratus; Mus musculus Adh1 (P00329), Adh4 (Q9QYY9)
   retinol dehydrogenase (EC 1.1.1.105): Homo sapiens RDH16 (O75452), RDH11 (Q8TC12)
   inhibitors (-): Tween 80
29. NAD+ + 11-cis-Retinol <-> NADH + H+ + 11-cis-Retinal
   alcohol dehydrogenase (EC 1.1.1.1): Homo sapiens ADH1B (P00325), ADH4 (P08319); Mus musculus Adh1 (P00329), Adh4 (Q9QYY9)
30. Lumirhodopsin <-> Metarhodopsin
31. all-trans-Dehydroretinal <-> 11-cis-Dehydroretinal
32. all-trans-Dehydroretinal <-> Porphyropsin
33. 11-cis-Dehydroretinal <-> Porphyropsin

Pathway: Retinol metabolism (SABIO-RK).
Class: Metabolism of Cofactors and Vitamins